Equation: L-dopa + O2 + H2O + H(+) = 3,4-dihydroxyphenylacetaldehyde + H2O2 + NH4(+) + CO2
Left side:
- L-dopa [L-dopa zwitterion]: CHEBI:57504; formula C9H11NO4, charge 0; SMILES [NH3+][C@@H](Cc1ccc(O)c(O)c1)C(=O)[O-]
- O2 [dioxygen]: CHEBI:15379; formula O2, charge 0; SMILES O=O
- H2O [water]: CHEBI:15377; formula H2O, charge 0; SMILES O
- H(+) [hydron]: CHEBI:15378; formula H, charge 1; SMILES [H+]
Right side:
- 3,4-dihydroxyphenylacetaldehyde: CHEBI:27978; formula C8H8O3, charge 0; SMILES O=CCc1ccc(O)c(O)c1
- H2O2 [hydrogen peroxide]: CHEBI:16240; formula H2O2, charge 0; SMILES OO
- NH4(+) [ammonium]: CHEBI:28938; formula H4N, charge 1; SMILES [NH4+]
- CO2 [carbon dioxide]: CHEBI:16526; formula CO2, charge 0; SMILES O=C=O
Reaction SMILES (left to right): [NH3+][C@@H](CC1=CC=C(O)C(O)=C1)C(=O)[O-].O=O.[H]O[H].[H+]>>[H]C(=O)CC1=CC=C(O)C(O)=C1.[H]OO[H].[H][N+]([H])([H])[H].O=C=O
Status: approved, chemically balanced.

Enzymes curated in Swiss-Prot (6 proteins, 6 organisms):
- Aedes aegypti (Yellowfever mosquito) (Culex aegypti): AAEL010734 (Q16S21; physiological direction left-to-right; experimental; PMID:21283636)
- Arabidopsis thaliana (Mouse-ear cress): ELI5 (Q8RY79; physiological direction left-to-right; experimental; PMID:21284755)
- Drosophila melanogaster (Fruit fly): amd (P18486; physiological direction left-to-right; experimental; PMID:21283636, PMID:29037755)
- Petroselinum crispum (Parsley) (Petroselinum hortense): AAS (Q06086; physiological direction left-to-right; experimental; PMID:22266321, PMID:31682615)
- Drosophila lebanonensis (Fruit fly) (Scaptodrosophila lebanonensis): amd (O96569; physiological direction left-to-right; by similarity)
- Drosophila simulans (Fruit fly): amd (P81893; physiological direction left-to-right; by similarity)

Literature: PMID:21283636

Enzyme classification: EC 4.1.1.107, 3,4-dihydroxyphenylacetaldehyde synthase
Gene Ontology function: GO:0106425 3,4-dihydroxyphenylacetaldehyde synthase activity
Cross-references: MetaCyc RXN-19275; KEGG R11916
Rhea entry RHEA:55524.
